IgD-Fc-Ig fusion protein, a new biological agent, inhibits T cell function in CIA rats by inhibiting IgD-IgDR-Lck-NFKB signaling pathways
IgD-Fc-Ig fusion protein, a new biological agent, inhibits T cell function in CIA rats by inhibiting IgD-IgDR-Lck-NF-κB signaling pathways. Le Han, et al. Acta Pharmacol Sin. 2020 Jun;41(6):800-812. PMC7470893, F8

IgD binds to IgDR, which may be upregulated by Lck activity by binding to Lck and phosphorylating the Tyr394 site of Lck. Phosphorylated-Lck activates ZAP70 kinase and phosphorylates the Tyr319 site of ZAP70, further stimulating the activation of the NF-κB signaling pathway. IgD-Fc-Ig can competitively bind to IgDR, inhibit the expression of Lck and ZAP70, and inhibit the activation of the NF-ĸB signaling pathway even further, thereby regulating the abnormal proliferation, differentiation, and activation of T cells.

Possible Homo sapiens genes, matched automatically to the figure's text: TRA, TRB, TRD, TRG, CD3E, CD3D, CD3G, CD247, CD4, ZAP70, NFKBIA, IK, ATF2, CREB5, CREB3, CREB3L3, ATF1, CREB1, CREM, CREB3L2, CREB3L1, CREB3L4, NFATC1, NFATC2, NFATC3, NFATC4, NFAT5, NFKB1, NFKB2, REL, RELA, RELB
